RHEA:49908: O-acetyl-(R)-carnitine(in) + (R)-carnitine(out) = O-acetyl-(R)-carnitine(out) + (R)-carnitine(in)

Participants:
- O-acetyl-(R)-carnitine [O-acetyl-L-carnitine] (inside): CHEBI:57589; formula C9H17NO4, charge 0; SMILES CC(=O)O[C@H](CC(=O)[O-])C[N+](C)(C)C
- (R)-carnitine (outside): CHEBI:16347; formula C7H15NO3, charge 0; SMILES C[N+](C)(C)C[C@H](O)CC(=O)[O-]
- O-acetyl-(R)-carnitine [O-acetyl-L-carnitine] (outside): CHEBI:57589; formula C9H17NO4, charge 0; SMILES CC(=O)O[C@H](CC(=O)[O-])C[N+](C)(C)C
- (R)-carnitine (inside): CHEBI:16347; formula C7H15NO3, charge 0; SMILES C[N+](C)(C)C[C@H](O)CC(=O)[O-]
Reaction SMILES (left to right): CC(=O)O[C@H](CC(=O)[O-])C[N+](C)(C)C.C[N+](C)(C)C[C@H](O)CC(=O)[O-]>>CC(=O)O[C@H](CC(=O)[O-])C[N+](C)(C)C.C[N+](C)(C)C[C@H](O)CC(=O)[O-]
Status: approved, transport across a membrane, chemically balanced.
Cross-references: Reactome R-HSA-200424.7; Reactome R-HSA-9971094.1
Specific form of: an O-acyl-(R)-carnitine(in) + (R)-carnitine(out) = an O-acyl-(R)-carnitine(out) + (R)-carnitine(in) (RHEA:49924)

Enzymes curated in Swiss-Prot (4 proteins, 4 organisms):
- Homo sapiens (Human): SLC25A20, Mitochondrial carnitine/acylcarnitine carrier protein (O43772; experimental; PMID:12892634, PMID:18307102)
- Rattus norvegicus (Rat): Slc25a20, Mitochondrial carnitine/acylcarnitine carrier protein (P97521; experimental; PMID:9731180, PMID:8305461)
- Macaca fascicularis (Crab-eating macaque) (Cynomolgus monkey): SLC25A20, Mitochondrial carnitine/acylcarnitine carrier protein (Q8HXY2; by similarity)
- Mus musculus (Mouse): Slc25a20, Mitochondrial carnitine/acylcarnitine carrier protein (Q9Z2Z6; by similarity)

Literature: PMID:18307102, PMID:9731180
